Organism: Escherichia coli K-12
EC: 1.1.1.79; 1.1.1.81; 1.1.1.215
Copies in the complex: 2

Reactions catalysed
2,5-Diketo-D-gluconate + NADPH + Hydrogen Ion => NADP + 5-Keto-D-gluconate
2-Keto-L-gluconate + Hydrogen Ion + NADPH => NADP + L-Idonate

Function
Involved in oxidoreductase activity, acting on the CH-OH group of donors, NAD or NADP as acceptor. Catalyzes the NADPH-dependent reduction of glyoxylate and hydroxypyruvate into glycolate and glycerate, respectively. Can also reduce 2,5-diketo-D-gluconate (25DKG) to 5-keto-D- gluconate (5KDG), 2-keto-D-gluconate (2KDG) to D-gluconate, and 2- keto-L-gulonate (2KLG) to L-idonate (IA), but it is not its physiological function. Inactive towards 2-oxoglutarate, oxaloacetate, pyruvate, 5-keto-D-gluconate, D-fructose and L- sorbose. Activity with NAD is very low.

Enzyme or complex: glyoxylate reductase (Glyoxylate/hydroxypyruvate reductase B, ghrB, UniProt P37666)